UDP-N-acetylglucosamine (cpd00037) in ModelSEED biochemistry (part 2 of 2)

formula C17H25N3O17P2, charge -2, mass 605.0; SMILES CC(=O)N[C@H]1[C@@H](OP(=O)([O-])OP(=O)([O-])OC[C@H]2O[C@@H](n3ccc(=O)[nH]c3=O)[C@H](O)[C@@H]2O)O[C@H](CO)[C@@H](O)[C@@H]1O; InChIKey LFTYTUAZOPRMMI-CFRASDGPSA-L

Synonyms: N-[2-[[[5-[(2,4-dioxo-1H-pyrimidin-1-yl)]-3,4-dihydroxy-tetrahydrofuran-2-yl]methoxy-hydroxy-phosphinoyl]oxy-hydroxy-phosphinoyl]oxy-4,5-dihydroxy-6-(hydroxymethyl)tetrahydropyran-3-yl]acetamide; UDP-2-acetamido-2-deoxy-D-glucose; UDP-2-acetamido-2-deoxy-alpha-D-glucose; UDP-N-acetyl-D-glucosamine; UDP-N-acetyl-glucosamine; UDP-GlcNAc; UDP-N-acetyl-alpha-D-glucosamine; UDP-N-acetyl-alpha-D-glucosamine dianion

KEGG C00043, G10610; MetaCyc UDP-N-ACETYL-D-GLUCOSAMINE; ChEBI 57705; BiGG uacgam

- UDP-N-acetylglucosamine + (GlcNAc)5(Man)3(Asn)1 <=> UDP + (GlcNAc)6(Man)3(Asn)1 (rxn39843)
- UDP-N-acetylglucosamine + (LFuc)1(Ser/Thr)1 <=> UDP + (GlcNAc)1(LFuc)1(Ser/Thr)1 (rxn39937)
- UDP-N-acetylglucosamine + Protein serine <=> UDP + (GlcNAc)1(Ser/Thr)1 (rxn39945)
- UDP-N-acetylglucosamine + Decaprenol phosphate <=> UMP + N-Acetyl-alpha-D-glucosaminyl-diphospho-trans,octacis-decaprenol (rxn40029, EC 2.7.8.35)
- UDP-N-acetylglucosamine + (Gal)2(GlcA)3(GlcNAc)2(Xyl)1(Ser)1 <=> UDP + (Gal)2(GlcA)3(GlcNAc)3(Xyl)1(Ser)1 (rxn40031)
- UDP-N-acetylglucosamine + 3-O-(alpha-D-Mannosyl)-L-threonyl-[protein] <=> UDP + H+ + 3-O-[N-Acetyl-beta-D-glucosaminyl-(1->4)-alpha-D-mannosyl]-L-threonyl-[protein] (rxn40350, EC 2.4.1.312)
- UDP-N-acetylglucosamine + Core1 <=> UDP + H+ + Core2 (rxn40802, EC 2.4.1.102)
- UDP-N-acetylglucosamine => H2O + UDP-6-deoxy-5,6-ene-GlcNAc (rxn40811, EC 4.2.1.M11)
- UDP-N-acetylglucosamine + UDP-D-galactopyranose <=> H+ + UMP + UDP-N-acetyl-6-(D-galactose-1-phospho)-D-glucosamine (rxn40977, EC 2.7.8.18)
- UDP-N-acetylglucosamine + GlcA-GlcNAc-GlcA-Gal-Gal-Xyl-Protein <=> UDP + H+ + GlcNAc-GlcA-GlcNAc-GlcA-Gal-Gal-Xyl-Core (rxn41173, EC 2.4.1.224)
- UDP-N-acetylglucosamine + Core2 <=> UDP + H+ + N-ACETYL-ETCETERA-GALACTOSAMINYL-R (rxn41203, EC 2.4.1.146)
- UDP-N-acetylglucosamine + CPD-19793 <=> UDP + H+ + CPD-19311 (rxn41677, EC 2.4.1.355)
- UDP-N-acetylglucosamine + D-Galactosyl-1,4-N-acetyl-beta-D-glucosaminyl-1,3-beta-D-galactosyl- 1,4-beta-D-glucosylceramide <=> UDP + H+ + N-ACETYL-D-GLUCOSAMINYL-13-BETA-D-GALAC (rxn42272, EC 2.4.1.149)
- UDP-N-acetylglucosamine + O-D-MANNOSYL-PROTEIN <=> UDP + H+ + GlcNAc-b2-O-D-mannosyl-Protein (rxn42496, EC 2.4.1.M30)
- UDP-N-acetylglucosamine + N-Acetyl-D-glucosamine <=> UDP + CPD0-1192 (rxn42724)
- UDP-N-acetylglucosamine + Mannosyl5-N-Glycans <=> UDP + H+ + Mannosyl5-N-acetyl-glucosamine2-R (rxn43035, EC 2.4.1.101)
- UDP-N-acetylglucosamine + 24-26-N-linked-Glycan <=> UDP + H+ + 24-246-N-linked-Glycan (rxn43680, EC 2.4.1.201)
- UDP-N-acetylglucosamine => H2O + UDP-2-acetamido-2,6-dideoxy-alpha-D-xylo-4-hexulose (rxn44148, EC 4.2.1.135)
- UDP-N-acetylglucosamine + 24-2-N-linked-Glycan <=> UDP + H+ + 24-26-N-linked-Glycan (rxn44302, EC 2.4.1.155)
- UDP-N-acetylglucosamine + GlcNAc-b2-O-D-mannosyl-Protein <=> UDP + H+ + GlcNAc-b2-GlcNAc-b6-O-D-mannosyl-Protein (rxn44315)
- UDP-N-acetylglucosamine + 2-N-linked-Glycan <=> UDP + H+ (rxn44597, EC 2.4.1.143)
- UDP-N-acetylglucosamine + O-D-MANNOSYL-PROTEIN <=> UDP + H+ + bGlucNAc-14-Man-R (rxn44611, EC 2.4.1.312)
- UDP-N-acetylglucosamine + 2-2-N-linked-Glycan <=> UDP + H+ + 24-2-N-linked-Glycan (rxn44803, EC 2.4.1.145)
- UDP-N-acetylglucosamine <=> UDP-GalNAc (rxn44937, EC 5.1.3.7)
- UDP-N-acetylglucosamine + i-Antigens <=> UDP + H+ + CPD-16494 (rxn45065, EC 2.4.1.150)
- H2O + UDP-N-acetylglucosamine => UDP + H+ + N-acetyl-alphaD-mannosamine (rxn45082, EC 3.2.1.183)
- Acetyl-CoA + UDP-N-acetylglucosamine <=> CoA + 4-O-acetyl-UDP-N-acetylglucosamine (rxn45164)
- UDP-N-acetylglucosamine + CPD-19303 <=> UDP + H+ + CPD-19793 (rxn45439, EC 2.4.1.70)
- UDP-N-acetylglucosamine + Glycoprotein-L-serine-or-L-threonine <=> UDP + H+ + D-Glc-NAc--Glycoproteins (rxn45440)
- UDP-N-acetylglucosamine + DOLICHOLP <=> UDP + Dolichyl-beta-GlcNAc-P (rxn45664, EC 2.4.1.153)
- NAD + UDP-N-acetylglucosamine <=> NADH + H+ + UDP-2-deoxy-2-acetamido-3-dehydro-alpha-D-glucopyranose (rxn45817, EC 1.1.1.374)
- UDP-N-acetylglucosamine + N-acetyl-tunicaminyl-uracil <=> UDP + H+ + GlcNAc-N-acetyl-tunicaminyl-uracil (rxn46032, EC 2.4.1.M16)
- UDP-N-acetylglucosamine + core oligosaccharide-lipid A (E. coli K-12 core type) (no GlcNAc) <=> UDP + H+ + lipid A-core (rxn46135, EC 2.4.1.56)
- UDP-N-acetylglucosamine + Neolactohexaosylceramides <=> UDP + H+ + Neolactoheptaosylceramides (rxn46192)
- UDP-N-acetylglucosamine + Man3-GlcNAc3-Xyl-Proteins <=> UDP + H+ + GnGnX-GP (rxn46772)
- UDP-N-acetylglucosamine + omega-saturated C55 dolichol phosphate <=> UDP + N-acetyl-alpha-D-glucosaminyl-(C55 omega-saturated dolichyl phosphate) (rxn47138)
- UDP-N-acetylglucosamine + beta-D-Galactosyl-1,4-N-acetyl-D-glucosaminyl-glycoprotein <=> UDP + H+ + N-ACETYL-BETA-D-GLUCOSAMINYL-13-ETCETERA (rxn47288)
- UDP-N-acetylglucosamine + di-trans,poly-cis-Undecaprenyl phosphate <=> UDP + C55-P-GlcNAc (rxn47336)
- UDP-N-acetylglucosamine + 2-2-N-linked-Glycan <=> UDP + H+ + 2-4-2-N-linked-Glycan (rxn48086, EC 2.4.1.144)
- UDP-N-acetylglucosamine + N(4)-(alpha-D-Man-(1->3)-[alpha-D-Man-(1->3)-[alpha-D-Man-(1->6)]-alpha-D-Man-(1->6)]-beta-D-Man-(1->4)-beta-D-GlcNAc-(1->4)-beta-D-GlcNAc)-L-asparaginyl-[protein] (N-glucan mannose isomer 5A1,2) <=> UDP + H+ + N(4)-{beta-D-GlcNAc-(1->2)-alpha-D-Man-(1->3)-[alpha-D-Man-(1->3)-[alpha-D-Man-(1->6)]-alpha-D-Man-(1->6)]-beta-D-Man-(1->4)-beta-D-GlcNAc-(1->4)-beta-D-GlcNAc}-L-asparaginyl-[protein] (rxn48684)
- UDP-N-acetylglucosamine + N(4)-{beta-D-GlcNAc-(1->2)-alpha-D-Man-(1->3)-[alpha-D-Man-(1->6)]-beta-D-Man-(1->4)-beta-D-GlcNAc-(1->4)-beta-D-GlcNAc}-L-asparaginyl-[protein] <=> UDP + H+ + N(4)-{beta-D-GlcNAc-(1->2)-alpha-D-Man-(1->3)-[beta-D-GlcNAc-(1->2)-alpha-D-Man-(1->6)]-beta-D-Man-(1->4)-beta-D-GlcNAc-(1->4)-beta-D-GlcNAc}-L-asparaginyl-[protein] (rxn48797)
- UDP-N-acetylglucosamine + Dolichyl phosphate <=> UMP + N-acetyl-alpha-D-glucosaminyl-diphosphodolichol (rxn48823)
- UDP-N-acetylglucosamine + N(4)-[alpha-D-mannosyl-(1->2)-alpha-D-mannosyl-(glycan)]-L-asparaginyl-[protein] <=> H+ + UMP + N(4)-[6-(N-acetyl-alpha-D-glucosaminyl-1-phospho)-alpha-D-mannosyl-(1->2)-alpha-D-mannosyl-(glycan)]-L-asparaginyl-[protein] (rxn48844)
- UDP-N-acetylglucosamine + (3R)-hydroxytetradecanoyl-[ACP] <=> UDP-3-O-(beta-hydroxymyristoyl)-N-acetylglucosamine + ACP (rxn48869)
- UDP-N-acetylglucosamine + 17alpha-estradiol 3-O-(beta-D-glucuronate) <=> UDP + H+ + 17alpha-(N-acetyl-alpha-D-glucosaminyl)estradiol 3-glucosiduronate (rxn48887)
- UDP-N-acetylglucosamine + beta-D-Galactosyl-1,4-N-acetyl-D-glucosaminyl-glycoprotein <=> UDP + H+ + N-Acetyl-beta-D-glucosaminyl-1,3-beta-D-galactosyl-1,4-N-acetyl-D- glucosaminyl-R (rxn48903)
- UDP-N-acetylglucosamine + L-1-phosphatidyl-inositols <=> UDP + H+ + a 6-(N-acetyl-alpha-D-glucosaminyl)-1-phosphatidyl-1D-myo-inositol (rxn48933)
- UDP-N-acetylglucosamine + N(4)-{beta-D-GlcNAc-(1->2)-alpha-D-Man-(1->3)-[beta-D-GlcNAc-(1->2)-alpha-D-Man-(1->6)]-beta-D-Man-(1->4)-beta-D-GlcNAc-(1->4)-beta-D-GlcNAc}-L-asparaginyl-[protein] <=> UDP + H+ + N(4)-{beta-D-GlcNAc-(1->2)-alpha-D-Man-(1->3)-[beta-D-GlcNAc-(1->4)]-[beta-D-GlcNAc-(1->2)-alpha-D-Man-(1->6)]-beta-D-Man-(1->4)-beta-D-GlcNAc-(1->4)-beta-D-GlcNAc}-L-asparaginyl-[protein] (rxn48990)
- UDP-N-acetylglucosamine + N(4)-{beta-D-GlcNAc-(1->2)-alpha-D-Man-(1->3)-[beta-D-GlcNAc-(1->2)-alpha-D-Man-(1->6)]-beta-D-Man-(1->4)-beta-D-GlcNAc-(1->4)-beta-D-GlcNAc}-L-asparaginyl-[protein] <=> UDP + H+ + N(4)-{beta-D-GlcNAc-(1->2)-[beta-D-GlcNAc-(1->4)]-alpha-D-Man-(1->3)-[beta-D-GlcNAc-(1->2)-alpha-D-Man-(1->6)]-beta-D-Man-(1->4)-beta-D-GlcNAcl-(1->4)-beta-D-GlcNAc}-L-asparaginyl-[protein] (rxn49028)
- UDP-N-acetylglucosamine + 3-O-{[(1->4)-beta-D-GlcA-(1->4)-alpha-D-GlcNAc](n)-(1->4)-beta-D-GlcA-(1->3)-beta-D-Gal-(1->3)-beta-D-Gal-(1->4)-beta-D-Xyl}-L-seryl-[protein] <=> UDP + H+ + 3-O-{alpha-D-GlcNAc-[(1->4)-beta-D-GlcA-(1->4)-alpha-D-GlcNAc](n)-(1->4)-beta-D-GlcA-(1->3)-beta-D-Gal-(1->3)-beta-D-Gal-(1->4)-beta-D-Xyl}-L-seryl-[protein] (rxn49042)
- UDP-N-acetylglucosamine + 3-O-(beta-D-GlcA-(1->3)-beta-D-Gal-(1->3)-beta-D-Gal-(1->4)-beta-D-Xyl)-L-seryl-[protein] <=> UDP + H+ + 3-O-(alpha-D-GlcNAc-(1->4)-beta-D-GlcA-(1->3)-beta-D-Gal-(1->3)-beta-D-Gal-(1->4)-beta-D-Xyl)-L-seryl-[protein] (rxn49043)
- UDP-N-acetylglucosamine + L-asparaginyl-[protein] <=> UDP + H+ + N(4)-(N-acetyl-beta-D-glucosaminyl)-L-asparaginyl-[protein] (rxn49073)
- UDP-N-acetylglucosamine + N(4)-{beta-D-GlcNAc-(1->2)-[beta-D-GlcNAc-(1->4)]-alpha-D-Man-(1->3)-[beta-D-GlcNAc-(1->2)-alpha-D-Man-(1->6)]-beta-D-Man-(1->4)-beta-D-GlcNAcl-(1->4)-beta-D-GlcNAc}-L-asparaginyl-[protein] <=> UDP + H+ + N(4)-{beta-D-GlcNAc-(1->2)-[beta-D-GlcNAc-(1->4)]-alpha-D-Man-(1->3)-[beta-D-GlcNAc-(1->2)-[beta-D-GlcNAc-(1->6)]-alpha-D-Man-(1->6)]-beta-D-Man-(1->4)-beta-D-GlcNAcl-(1->4)-beta-D-GlcNAc}-L-asparaginyl-[protein] (rxn49108)
- UDP-N-acetylglucosamine + beta-D-Galactosyl-1,4-N-acetyl-D-glucosaminyl-glycoprotein <=> UDP + H+ + N-Acetyl-beta-D-glucosaminyl-1,6-beta-D-galactosyl-1,4-N-acetyl-D- glucosaminyl-R (rxn49137)
- UDP-N-acetylglucosamine + trans-4-hydroxy-L-prolyl-[Skp1 protein] <=> UDP + H+ + O-(N-acetyl-alpha-D-glucosaminyl)-trans-4-hydroxy-L-prolyl-[Skp1 protein] (rxn49167)
- UDP-N-acetylglucosamine + N(4)-{beta-D-GlcNAc-(1->2)-[beta-D-GlcNAc-(1->4)]-alpha-D-Man-(1->3)-[beta-D-GlcNAc-(1->2)-[beta-D-GlcNAc-(1->6)]-alpha-D-Man-(1->6)]-beta-D-Man-(1->4)-beta-D-GlcNAcl-(1->4)-beta-D-GlcNAc}-L-asparaginyl-[protein] <=> UDP + H+ + N(4)-{beta-D-GlcNAc-(1->2)-[beta-D-GlcNAc-(1->4)]-alpha-D-Man-(1->3)-[beta-D-GlcNAc-(1->2)-[beta-D-GlcNAc-(1->4)]-[beta-D-GlcNAc-(1->6)]-alpha-D-Man-(1->6)]-beta-D-Man-(1->4)-beta-D-GlcNAc-(1->4)-beta-D-GlcNAc}-L-asparaginyl-[protein] (rxn49318)
- UDP-N-acetylglucosamine + [hyaluronan](n) <=> UDP + H+ + N-acetyl-beta-D-glucosaminyl-(1->4)-[hyaluronan](n) (rxn49350)
- UDP-N-acetylglucosamine + 4-O-[(D-ribitylphospho)(n)-di{(2R)-glycerylphospho}]-N-acetyl-beta-D-mannosaminyl-(1->4)-N-acetyl-alpha-D-glucosaminyl di-trans,octa-cis-undecaprenyl diphosphate <=> UDP + H+ + 4-O-([2-N-acetyl-alpha-D-glucosaminyl-1-D-ribitylphospho](n)-di{[2R]-1-glycerylphospho})-N-acetyl-beta-D-mannosaminyl-(1->4)-N-acetyl-alpha-D-glucosaminyl di-trans,octa-cis-undecaprenyl diphosphate (rxn49382)
- UDP-N-acetylglucosamine + a neolactoside nLc4Cer(d18:1(4E)) <=> UDP + H+ + N-ACETYL-D-GLUCOSAMINYL-13-BETA-D-GALAC (rxn49522)
- UDP-N-acetylglucosamine + N-acetyl-alpha-D-glucosaminyl-diphosphodolichol <=> UDP + H+ + Chitobiosyldiphosphodolichol (rxn49541)
- H2O + UDP-N-acetylglucosamine => 2 H+ + UMP + N-Acetyl-alpha-D-glucosamine 1-phosphate (rxn49890)
- H2O + UDP-N-acetylglucosamine => UDP + H+ + N-acetyl-D-mannosamine (rxn49974)
- UDP-N-acetylglucosamine + 3-O-[N-acetyl-alpha-D-galactosaminyl]-L-threonyl-[protein] <=> UDP + H+ + 3-O-[N-acetyl-beta-D-glucosaminyl-(1->3)-N-acetyl-alpha-D-galactosaminyl]-L-threonyl-[protein] (rxn52364)
- UDP-N-acetylglucosamine + 3-O-[N-acetyl-alpha-D-galactosaminyl]-L-seryl-[protein] <=> UDP + H+ + 3-O-[N-acetyl-beta-D-glucosaminyl-(1->3)-N-acetyl-alpha-D-galactosaminyl]-L-seryl-[protein] (rxn52365)
- UDP-N-acetylglucosamine + L-seryl-[protein] <=> UDP + H+ + 3-O-(N-acetyl-beta-D-glucosaminyl)-L-seryl-[protein] (rxn52713)
- UDP-N-acetylglucosamine + L-threonyl-[protein] <=> UDP + H+ + 3-O-(N-acetyl-beta-D-glucosaminyl)-L-threonyl-[protein] (rxn52714)
- UDP-N-acetylglucosamine + L-tyrosyl-[protein] <=> UDP + H+ + O-(N-acetyl-alpha-D-glucosaminyl)-L-tyrosyl-[protein] (rxn53167)
- UDP-N-acetylglucosamine + N-Acetyl-beta-D-glucosaminyl-glycopeptide <=> UDP + H+ + an N-acetyl-beta-D-glucosaminyl-(1->4)-N-acetyl-beta-D-glucosaminyl derivative (rxn53364)
- UDP-N-acetylglucosamine + 3-O-(alpha-D-Mannosyl)-L-threonyl-[protein] <=> UDP + H+ + 3-O-(N-acetyl-beta-D-glucosaminyl-(1->2)-alpha-D-mannosyl)-L-threonyl-[protein] (rxn53638)
- UDP-N-acetylglucosamine + 4-O-[(D-ribitylphospho)(n)-di{(2R)-glycerylphospho}]-N-acetyl-beta-D-mannosaminyl-(1->4)-N-acetyl-alpha-D-glucosaminyl di-trans,octa-cis-undecaprenyl diphosphate <=> UDP + H+ + 4-O-([2-N-acetyl-beta-D-glucosaminyl-1-D-ribitylphospho](n)-di{[2R]-1-glycerylphospho})-N-acetyl-beta-D-mannosaminyl-(1->4)-N-acetyl-alpha-D-glucosaminyl di-trans,octa-cis-undecaprenyl diphosphate (rxn53943)
- UDP-N-acetylglucosamine + 3-O-[N-acetyl-beta-D-glucosaminyl-(1->3)-N-acetyl-alpha-D-galactosaminyl]-L-seryl-[protein] <=> UDP + H+ + 3-O-[N-acetyl-beta-D-glucosaminyl-(1->3)-[N-acetyl-beta-D-glucosaminyl-(1->6)]-N-acetyl-alpha-D-galactosaminyl]-L-seryl-[protein] (rxn54043)
- UDP-N-acetylglucosamine + 3-O-[N-acetyl-beta-D-glucosaminyl-(1->3)-N-acetyl-alpha-D-galactosaminyl]-L-threonyl-[protein] <=> UDP + H+ + 3-O-[N-acetyl-beta-D-glucosaminyl-(1->3)-[N-acetyl-beta-D-glucosaminyl-(1->6)]-N-acetyl-alpha-D-galactosaminyl]-L-threonyl-[protein] (rxn54044)
- UDP-N-acetylglucosamine + O(3)-[beta-D-galactosyl-(1->3)-N-acetyl-alpha-D-galactosaminyl]-L-seryl-[protein] <=> UDP + H+ + 3-O-{beta-D-galactosyl-(1->3)-[N-acetyl-beta-D-glucosaminyl-(1->6)]-N-acetyl-alpha-D-galactosaminyl}-L-seryl-[protein] (rxn54049)
- UDP-N-acetylglucosamine + O(3)-[beta-D-galactosyl-(1->3)-N-acetyl-alpha-D-galactosaminyl]-L-threonyl-[protein] <=> UDP + H+ + 3-O-{beta-D-galactosyl-(1->3)-[N-acetyl-beta-D-glucosaminyl-(1->6)]-N-acetyl-alpha-D-galactosaminyl}-L-threonyl-[protein] (rxn54050)
- UDP-N-acetylglucosamine + 3-O-{beta-D-galactosyl-(1->3)-[N-acetyl-beta-D-glucosaminyl-(1->6)]-N-acetyl-alpha-D-galactosaminyl}-L-seryl-[protein] <=> UDP + H+ + 3-O-{beta-D-GlcNAc-(1->3)-beta-D-Gal-(1->3)-[beta-D-GlcNAc-(1->6)]-alpha-D-GalNAc}-L-seryl-[protein] (rxn54051)
- UDP-N-acetylglucosamine + 3-O-{beta-D-galactosyl-(1->3)-[N-acetyl-beta-D-glucosaminyl-(1->6)]-N-acetyl-alpha-D-galactosaminyl}-L-threonyl-[protein] <=> UDP + H+ + 3-O-{beta-D-GlcNAc-(1->3)-beta-D-Gal-(1->3)-[beta-D-GlcNAc-(1->6)]-alpha-D-GalNAc}-L-threonyl-[protein] (rxn54052)
- UDP-N-acetylglucosamine + 3-O-[N-acetyl-beta-D-glucosaminyl-(1->2)-alpha-D-mannosyl]-L-seryl-[protein] <=> UDP + H+ + O(3)-{N-acetyl-beta-D-glucosaminyl-(1->2)-[N-acetyl-beta-D-glucosaminyl-(1->6)]-alpha-D-mannosyl}-L-seryl-[protein] (rxn54059)
- UDP-N-acetylglucosamine + 3-O-[N-acetyl-beta-D-glucosaminyl-(1->2)-alpha-D-mannosyl]-L-threonyl-[protein] <=> UDP + H+ + O(3)-{N-acetyl-beta-D-glucosaminyl-(1->2)-[N-acetyl-beta-D-glucosaminyl-(1->6)]-alpha-D-mannosyl}-L-threonyl-[protein] (rxn54060)
- UDP-N-acetylglucosamine + Galactosylgloboside <=> UDP + H+ + globoside GlcNAc-(beta1->6)-GalGb4Cer (rxn54179)
- UDP-N-acetylglucosamine + a neolactoside nLc4Cer <=> UDP + H+ + a neolactoside IV(3)-beta-GlcNAc-nLc4Cer (rxn54474)
- UDP-N-acetylglucosamine + 4-O-[(D-ribitylphospho)(n)-di{(2R)-glycerylphospho}]-N-acetyl-beta-D-mannosaminyl-(1->4)-N-acetyl-alpha-D-glucosaminyl di-trans,octa-cis-undecaprenyl diphosphate <=> UDP + H+ + 4-O-([3-N-acetyl-beta-D-glucosaminyl-1-D-ribitylphospho](n)-di{[2R]-1-glycerylphospho})-N-acetyl-beta-D-mannosaminyl-(1->4)-N-acetyl-alpha-D-glucosaminyl di-trans,octa-cis-undecaprenyl diphosphate (rxn54579)
- UDP-N-acetylglucosamine + 3-O-[N-acetyl-alpha-D-glucosaminyl]-L-seryl-[protein] <=> UDP + H+ + 3-O-[N-acetyl-beta-D-glucosaminyl-(1->6)-N-acetyl-alpha-D-glucosaminyl]-L-seryl-[protein] (rxn54746)
- UDP-N-acetylglucosamine + L-seryl-[protein] <=> UDP + H+ + 3-O-[N-acetyl-alpha-D-glucosaminyl]-L-seryl-[protein] (rxn54749)
- UDP-N-acetylglucosamine + beta-D-galactosyl-(1->4)-beta-D-glucosyl-(1<->1)-ceramide <=> UDP + H+ + beta-D-GlcNAc-(1->3)-beta-D-Gal-(1->4)-beta-D-Glc-(1<->1)-ceramide (rxn54981)
- UDP-N-acetylglucosamine + L-threonyl-[protein] <=> UDP + H+ + 3-O-(N-acetyl-alpha-D-glucosaminyl)-L-threonyl-[protein] (rxn55736)
- UDP-N-acetylglucosamine + L-Arginyl-protein <=> UDP + H+ + N(omega)-(N-acetyl-beta-D-glucosaminyl)-L-arginyl-[protein] (rxn56129)
- UDP-N-acetylglucosamine + a (3R)-hydroxyacyl-[ACP] <=> ACP + a UDP-3-O-[(3R)-3-hydroxyacyl]-N-acetyl-alpha-D-glucosamine (rxn56402)
- UDP-N-acetylglucosamine + N(4)-{beta-D-GlcNAc-(1->2)-alpha-D-Man-(1->3)-[alpha-D-Man-(1->6)]-beta-D-Man-(1->4)-beta-D-GlcNAc-(1->4)-beta-D-GlcNAc}-L-asparaginyl-[protein] <=> UDP + H+ + N(4)-{beta-D-GlcNAc-(1->2)-[beta-D-GlcNAc-(1->4)]-alpha-D-Man-(1->3)-[alpha-D-Man-(1->6)]-beta-D-Man-(1->4)-beta-D-GlcNAc-(1->4)-beta-D-GlcNAc}-L-asparaginyl-[protein] (rxn56748)
- UDP-N-acetylglucosamine + N(4)-{beta-D-GlcNAc-(1->2)-alpha-D-Man-(1->3)-[beta-D-GlcNAc-(1->2)-{beta-D-GlcNAc-(1->6)}-alpha-D-Man-(1->6)]-beta-D-Man-(1->4)-beta-D-GlcNAc-(1->4)-beta-D-GlcNAc}-asparaginyl-[protein] <=> UDP + H+ + N(4)-{beta-D-GlcNAc-(1->2)-[beta-D-GlcNAc-(1->4)]-alpha-D-Man-(1->3)-[beta-D-GlcNAc-(1->2)-{beta-D-GlcNAc-(1->6)}-alpha-D-Man-(1->6)]-beta-D-Man-(1->4)-beta-D-GlcNAc-(1->4)-beta-D-GlcNAc}-asparaginyl-[protein] (rxn56749)
- UDP-N-acetylglucosamine + N(4)-{beta-D-GlcNAc-(1->2)-alpha-D-Man-(1->3)-[alpha-D-Man-(1->6)]-beta-D-Man-(1->4)-beta-D-GlcNAc-(1->4)-[alpha-D-Fuc-(1->6)]-beta-D-GlcNAc}-asparaginyl-[protein] <=> UDP + H+ + N(4)-{beta-D-GlcNAc-(1->2)-[beta-D-GlcNAc-(1->4)]-alpha-D-Man-(1->3)-[alpha-D-Man-(1->6)]-beta-D-Man-(1->4)-beta-D-GlcNAc-(1->4)-[alpha-D-Fuc-(1->6)]-beta-D-GlcNAc}-asparaginyl-[protein] (rxn56750)
- UDP-N-acetylglucosamine + N(4)-{beta-D-Gal-(1->4)-beta-D-GlcNAc-(1->2)-alpha-D-Man-(1->3)-[beta-D-GlcNAc-(1->2)-alpha-D-Man-(1->6)]-beta-D-Man-(1->4)-beta-D-GlcNAc-(1->4)-beta-D-GlcNAc}-asparaginyl-[protein] <=> UDP + H+ + N(4)-{beta-D-Gal-(1->4)-beta-D-GlcNAc-(1->2)-[beta-D-GlcNAc-(1->4)]-alpha-D-Man-(1->3)-[beta-D-GlcNAc-(1->2)-alpha-D-Man-(1->6)]-beta-D-Man-(1->4)-beta-D-GlcNAc-(1->4)-beta-D-GlcNAc}-L-asparaginyl-[protein] (rxn56751)
- UDP-N-acetylglucosamine + N(4)-{beta-D-GlcNAc-(1->2)-alpha-D-Man-(1->3)-[alpha-D-Man-(1->3)-{alpha-D-Man-(1->6)}-alpha-D-Man-(1->6)]-beta-D-Man-(1->4)-beta-D-GlcNAc-(1->4)-beta-D-GlcNAc}-asparaginyl-[protein] <=> UDP + H+ + N(4)-{beta-D-GlcNAc-(1->2)-[beta-D-GlcNAc-(1->4)]-alpha-D-Man-(1->3)-[alpha-D-Man-(1->3)-{alpha-D-Man-(1->6)}-alpha-D-Man-(1->6)]-beta-D-Man-(1->4)-beta-D-GlcNAc-(1->4)-beta-D-GlcNAc}-asparaginyl-[protein] (rxn56752)
- UDP-N-acetylglucosamine + N(4)-{beta-D-GlcNAc-(1->2)-alpha-D-Man-(1->3)-beta-D-Man-(1->4)-beta-D-GlcNAc-(1->4)-beta-D-GlcNAc}-asparaginyl-[protein] <=> UDP + H+ + N(4)-{beta-D-GlcNAc-(1->2)-[beta-D-GlcNAc-(1->4)]-alpha-D-Man-(1->3)-beta-D-Man-(1->4)-beta-D-GlcNAc-(1->4)-beta-D-GlcNAc}-asparaginyl-[protein] (rxn56753)
- UDP-N-acetylglucosamine + ganglioside GA1 <=> UDP + H+ + ganglioside beta-DGlcNAc-(1->6)-GA1 (rxn56766)
- UDP-N-acetylglucosamine + 3-O-(alpha-L-fucosyl)-L-seryl-[EGF-like domain protein] <=> UDP + H+ + 3-O-(N-acetyl-beta-D-glucosaminyl-(1->3)-alpha-L-fucosyl)-L-seryl-[EGF-like domain protein] (rxn56937)
- UDP-N-acetylglucosamine + 3-O-(alpha-L-fucosyl)-L-threonyl-[EGF-like domain protein] <=> UDP + H+ + 3-O-(N-acetyl-beta-D-glucosaminyl-(1->3)-alpha-L-fucosyl)-L-threonyl-[EGF-like domain protein] (rxn56941)
- UDP-N-acetylglucosamine + alpha-D-Gal-(1->3)-alpha-D-GlcNAc-diphospho-ditrans,octacis-undecaprenol <=> UDP + H+ + beta-D-GlcNAc-(1->3)-alpha-D-Gal-(1->3)-alpha-D-GlcNAc-PP-undecaprenol (rxn57143)
- UDP-N-acetylglucosamine + beta-D-Gal-(1->4)-[alpha-L-Fuc-(1->3)]-alpha-D-GlcNAc-(1->2)-[alpha-D,D-Hep-(1->3)]3-alpha-D-Glu-(1->3)-[alpha-D-Glu-(1->6)]3-alpha-D,D-Hep-(1->3)-beta-L-Fuc-(1->3)-alpha-D-GlcNAc-diphospho-ditrans,octacis-undecaprenol <=> UDP + H+ + alpha-D-GlcNAc-(1->2)-beta-D-Gal-(1->4)-[alpha-L-Fuc-(1->3)]-alpha-D-GlcNAc-(1->2)-[alpha-D,D-Hep-(1->3)]3-alpha-D-Glu-(1->3)-[alpha-D-Glu-(1->6)]3-alpha-D,D-Hep-(1->3)-beta-L-Fuc-(1->3)-alpha-D-GlcNAc-diphospho-ditrans,octacis-undecaprenol (rxn57185)
- UDP-N-acetylglucosamine + [alpha-D,D-Hep-(1->3)]3-alpha-D-Glu-(1->3)-[alpha-D-Glu-(1->6)]3-alpha-D,D-Hep-(1->3)-beta-L-Fuc-(1->3)-alpha-D-GlcNAc-diphospho-ditrans,octacis-undecaprenol <=> UDP + H+ + alpha-D-GlcNAc-(1->2)-[alpha-D,D-Hep-(1->3)]3-alpha-D-Glu-(1->3)-[alpha-D-Glu-(1->6)]3-alpha-D,D-Hep-(1->3)-beta-L-Fuc-(1->3)-alpha-D-GlcNAc-diphospho-ditrans,octacis-undecaprenol (rxn57381)
- UDP-N-acetylglucosamine + H+ + a (3R)-3-hydroxyhexadecanoyl-[acp] <=> ACP + UDP-3-O-[(3R)-3-hydroxyhexanoyl]-N-acetyl-alpha-D-glucosamine (rxn57612)
- UDP-N-acetylglucosamine + Undecaprenyl diphospho N-acetyl-glucosamine <=> UDP + H+ + beta-D-GlcNAc-(1->4)-alpha-D-GlcNAc-PP-undecaprenol (rxn57697)
- UDP-N-acetylglucosamine + (R)-3-Hydroxydecanoyl-[acyl-carrier protein] <=> ACP + UDP-3-O-[(3R)-3-hydroxydecanoyl]-N-acetyl-alpha-D-glucosamine (rxn57818)
- UDP-N-acetylglucosamine + a (3R)-3-hydroxy-13-methyltetradecanoyl-[acp] <=> ACP + UDP-3-O-[(3R)-3-hydroxy-13-methyltetradecanoyl]-N-acetyl-alpha-D-glucosamine (rxn57948)
- UDP-N-acetylglucosamine + (R)-3-Hydroxyacyl-[acyl-carrier protein] <=> ACP + UDP-3-O-[(3R)-3-hydroxyacyl]-N-acetyl-alpha-D-glucosamine (rxn58062)
- UDP-N-acetylglucosamine + a (3R)-3-hydroxydodecanoyl-[acp] <=> ACP + UDP-3-O-[(3R)-3-hydroxydodecanoyl]-N-acetyl-alpha-D-glucosamine (rxn58249)
- UDP-N-acetylglucosamine + {beta-D-Gal-(1->4)-[alpha-L-Fuc-(1->3)]-alpha-D-GlcNAc-(1->2)}2-[alpha-D,D-Hep-(1->3)]3-alpha-D-Glu-(1->3)-[alpha-D-Glu-(1->6)]3-alpha-D,D-Hep-(1->3)-beta-L-Fuc-(1->3)-alpha-D-GlcNAc-diphospho-ditrans,octacis-undecaprenol <=> UDP + H+ + beta-D-GlcNAc-(1->3)-{beta-D-Gal-(1->4)-[alpha-L-Fuc-(1->3)]-alpha-D-GlcNAc-(1->2)}2-[alpha-D,D-Hep-(1->3)]3-alpha-D-Glu-(1->3)-[alpha-D-Glu-(1->6)]3-alpha-D,D-Hep-(1->3)-beta-L-Fuc-(1->3)-alpha-D-GlcNAc-diphospho-ditrans,octacis-undecaprenol (rxn58758)
- UDP-N-acetylglucosamine + alpha-L-Rha-(1->3)-alpha-D-GlcNAc-PP-Und <=> UDP + H+ + alpha-D-GlcNAc-(1->4)-alpha-L-Rha-(1->3)-alpha-D-GlcNAc-PP-undecaprenol (rxn58980)
- UDP-N-acetylglucosamine + alpha-D-Glc-(1->2)-beta-D-Glc-(1->3)-alpha-D-GlcNAc-PP-Und <=> H+ + UMP + alpha-D-GlcNAc-(1->P->6)-alpha-D-Glc-(1->2)-beta-D-Glc-(1->3)-alpha-D-GlcNAc-PP-Und (rxn59211)
- UDP-N-acetylglucosamine + galactosyl2-(glucosyl)2-(heptosyl)3-Kdo2-lipid A-bisphosphate (Salmonella typhimurium) <=> UDP + H+ + core oligosaccharide-lipid A (Salmonella typhimurium) (rxn59397)
- UDP-N-acetylglucosamine + beta-L-Rha-(1->4)-alpha-D-GlcNAc-PP-Und <=> UDP + H+ + beta-D-GlcNAc-(1->3)-beta-L-Rha-(1->4)-alpha-D-GlcNAc-PP-Und (rxn59492)
- UDP-N-acetylglucosamine + Und-PP-MurNAc-L-Ala-gamma-D-Glu-meso-DAP-D-Ala-D-Lac <=> UDP + H+ + Und-PP-[beta-D-GlcNAc-(1->4)]-MurNAc-L-Ala-gamma-D-Glu-meso-DAP-D-Ala-D-Lac (rxn59561)
- UDP-N-acetylglucosamine + alpha-D-GalNAc-(1->3)-beta-D-Man-(1->4)-beta-D-Glc-(1->3)-alpha-D-GalNAc-PP-Und <=> UDP + H+ + alpha-D-GalNAc-(1->3)-[beta-D-GlcNAc-(1->2)]-beta-D-Man-(1->4)-beta-D-Glc-(1->3)-alpha-D-GalNAc-PP-Und (rxn59615)
- UDP-N-acetylglucosamine + beta-D-Gal-(1->3)-alpha-D-GlcNAc-diphospho-ditrans,octacis-undecaprenol <=> UDP + H+ + alpha-D-GlcNAc-(1->4)-beta-D-Gal-(1->3)-alpha-D-GlcNAc-PP-undecaprenol (rxn59638)
- UDP-N-acetylglucosamine + beta-D-Gal-(1->4)-beta-D-Glc-(1->3)-alpha-D-GalNAc-PP-Und <=> UDP + H+ + beta-D-Gal-(1->4)-[beta-D-GlcNAc-(1->2)]-beta-D-Glc-(1->3)-alpha-D-GalNAc-PP-Und (rxn59920)
- UDP-N-acetylglucosamine + a [protein with EGF-like domain]-3-O-alpha-L-fucosy-(L-serine/L-threonine) <=> UDP + H+ + a [protein with EGF-like domain]-3-O-[N-acteyl-beta-D-glucosaminyl-(1->3)-alpha-L-fucosyl]-(L-serine/L-threonine) (rxn59953)
- UDP-N-acetylglucosamine + N-ACETYL-BETA-D-GLUCOSAMINYL-13-ETCETERA <=> UDP + H+ + a beta-D-GlcNAc-(1->3)-[beta-D-GlcNAc-(1->6)]-beta-D-Gal-(1->4)-beta-D-GlcNAc-R (rxn60014)
- UDP-N-acetylglucosamine + beta-D-Gal-(1->3)-alpha-D-GalNAc-diphospho-ditrans,octacis-undecaprenol <=> UDP + H+ + alpha-D-GlcNAc-(1->4)-beta-D-Gal-(1->3)-GalNAc-PP-Und (rxn60163)
- UDP-N-acetylglucosamine + alpha-L-Rha-(1->2)-alpha-L-Rha-(1->4)-alpha-D-Glc-(1->3)-alpha-D-GalNAc-PP-Und <=> UDP + H+ + beta-D-GlcNAc-(1->2)-alpha-L-Rha-(1->2)-alpha-L-Rha-(1->4)-alpha-D-Glc-(1->3)-alpha-D-GalNAc-PP-Und (rxn60220)
- UDP-N-acetylglucosamine + alpha-D-Gal-(1->3)-alpha-D-GalNAc-PP-Und <=> UDP + H+ + beta-D-GlcNAc-(1->3)-alpha-D-Gal-(1->3)-GalNAc-PP-Und (rxn60322)
- UDP-N-acetylglucosamine + Protein-L-serine-or-L-threonine <=> UDP + H+ + D-Glc-NAc--Glycoproteins (rxn60387)
- UDP-N-acetylglucosamine + beta-D-GalNAc-(1->3)-alpha-D-Gal-(1->4)-beta-D-Gal-(1->3)-alpha-D-GalNAc-PP-Und <=> UDP + H+ + alpha-D-GlcNAc-(1->3)-beta-D-GalNAc-(1->3)-alpha-D-Gal-(1->4)-beta-D-Gal-(1->3)-alpha-D-GalNAc-PP-Und (rxn60541)
- UDP-N-acetylglucosamine + beta-D-Gal-(1->3)-alpha-D-GalNAc-(1->3)-alpha-D-GlcNAc-PP-Und <=> UDP + H+ + beta-D-GlcNAc-(1->3)-beta-D-Gal-(1->3)-alpha-D-GalNAc-(1->3)-alpha-D-GlcNAc-PP-undecaprenol (rxn60556)
- UDP-N-acetylglucosamine + alpha-D-Glc-(1->6)-alpha-D-Glc-(1->4)-alpha-D-Gal-(1->3)-alpha-D-GlcNAc-PP-undecaprenol <=> UDP + H+ + alpha-D-Glc-(1->6)-alpha-D-Glc-(1->4)-[beta-D-GlcNAc-(1->3)]-alpha-D-GalNAc-(1->3)-alpha-D-GlcNAc-PP-undecaprenol (rxn60564)